Increased, secretion of GnRH from hypothalamus leads to Increased, secretion of LH from anterior pituitary
Key event relationship 1089, AOP-Wiki
Upstream event: Increased, secretion of GnRH from hypothalamus
Downstream event: Increased, secretion of LH from anterior pituitary

Taxa (evidence): human (high), rat (high), mice (high), cow (low)
Life stages: Adult, reproductively mature (high)
Sex: Female (high), Male (low)

Part of:
- Antiestrogen activity leading to ovarian adenomas and granular cell tumors in the mouse (AOP 165)
- Hypothalamus estrogen receptors activity suppression leading to ovarian cancer via ovarian epithelial cell hyperplasia (AOP 440)

Description:
The release of gonadotrophin-releasing hormone (GnRH) stimulate the secretion of luteinising hormone (LH) (Fields et al., 2009). GnRH causes the pituitary gland to secrete LH. Gonadotropin releasing hormone (GnRH) is the key regulator of the secretion of luteinising hormone (Marques et al., 2018; Bowen et al., 1998; Tsutsumi and Webster, 2009). Metastin or kisspeptin in the control of gonadotropin-releasing hormone (GnRH) release and then it causes for pulsatile release of luteinizing hormone(Ohkura et al., 2009).

Weight of evidence:
- Gonadotropin-releasing hormone (GnRH) is the master hormone for regulating the reproduction. GnRH pulses stimulate the synthesis and secretion of LH from the anterior pituitary(Tsutsumi and Webster, 2009).
- Nicol et al., reported that high GnRH dose enhances the secretion of LH (Nicol et al., 2002)

Biological plausibility:
GnRH was isolated from porcine hypothalamus. It was structurally identified as a decapeptide (pGlu-His-Trp-Ser-Tyr-Gly-Leu-Arg-Pro-Gly·NH2)(AV et al., 971). During the childhood, GnRH levels are low but as puberty begins. GnRH levels start to rise and when the testes and ovaries are fully developed. GnRH regulates LH and these hormones to control the production of sex hormones in adult (Marques et al., 2018). GnRH secretion have been described in pulsatile (in minutes) and surge modes. Pulsatile mode refers to episodic release of GnRH while the surge mode of GnRH secretion occurs in females during the pre-ovulatory phase (Maeda et al., 2010). Secretion of LH is also in pulsatile nature ( in hrs)(Bolt, 1971).

Empirical evidence:
Compound class | Species | Study type | Dose | KER findings | Reference
GnRH | Cows | In-vivo | GnRH dose of 100 micro gram | GnRH dose increases LH secration | (Fields et al., 2009)
GnRH | Possums | In-vivo | | GnRH dose increases LH secration | (Crawford et al., 2009)
GnRH | Bitches | In-vivo | GnRH dose of 06.-2.4 microgram/kg | GnRH dose increases LH secration | (Concannon et al., 2006)
GnRH agonist (triptorelin acetate) dose | Humans | In-vivo | GnRH dose of 3.75 mg / person | GnRH agonist (triptorelin acetate) dose decrease LH seccretion | (Sonntag et al., 2005)

Uncertainties and inconsistencies:
Not Specified

Known modulating factors:
- Protein kinase C cross-talk with gonadotrope progesterone receptor is involved in GnRH-induced LH secretion (Garrido-Gracia et al., 2006)

Quantitative understanding:
- Fields et al., studied the dose response of GnRH (100 micro gram) on cows and observed greater release of LH (25 %) aftrer 12-18 hours (Fields et al., 2009)
- Crawford et al., used PCR techniques to study the effect of GnRH on LH in vivo on Possums. They reported the increase of LH quantitavely in absence of pulse of LH(Crawford et al., 2009)
- Guillaume et al., studied the two GnRH antagonist Antarelix and Cetrorelix (0.01 mg/kg) on mare and observed that there is strong suppression of LH (Guillaume et al., 2002)
- Washington et al., developed one mathematical model for the respose of LH under the pulsatile and continuous exposure of GnRH (Washington et al., 2004
- Shoemaker et al., developed a mathematical model on steroidogenesis in the fathead minnow. They quantified the relationship between GnRH and LH(Shoemaker et al., 2010)

Response-response relationship:
Not Specified

Time scale:
- Generally time scale is in hours (6-18) between GnRH and LH response (Fields et al., 2009).
- GnRH is degraded by proteolysis within a few minutes(Kenealy et al., 2011).
- It has very low activity during childhood, and is activated at puberty or adolescence and in reproductive years, pulse activity is critical for successful reproductive function(Berger et al., 1983).

Feedback loops:
Not Specified

Taxonomic applicability:
Adult

References:
Adashi, E., Hsueh, A., & Yen, S. (1980). Alterations induced by clomiphene in the concentrations of oestrogen receptors in the uterus, pituitary gland and hypothalamus of female rats. Journal of Endocrinology, 87(3), 383-392.
AV, S., A, A., AJ, K., H, M., Y, B., TW, R., et al. (971). Gonadotropin-releasing hormone: one polypeptide regulates secretion of luteinizing. Science, 173(4001), 1036-38. doi:doi: 10.1126/science.173.4001.1036.
Berger, H., Nikolics, K., Szöke, B., & Mehlis, B. (1983). Proteolytic degradation of gonadotropin-releasing hormone (GnRH) by rat ovarian fractions in vitro. Peptides, 4(6), 821-825.
Bharti, S., Misro, M., & Rai, U. (2013). Clomiphene citrate potentiates the adverse effects of estrogen on rat testis and down-regulates the expression of steroidogenic enzyme genes. Fertility and sterility, 99(1), 140-148. e5.
Bolt, D. J. (1971). Changes in the concentration of luteinizing hormone in plasma of rams following administration of oestradiol, progesterone or testosterone. J Reprod Fertil. , 24(3), 435-38.
Botte, M., Lerrant, Y., Lozach, A., Berault, A., Counis, R., & Kottler, M. (1999). LH down-regulates gonadotropin-releasing hormone (GnRH) receptor, but not GnRH, mRNA levels in the rat testis. Journal of Endocrinology, 162(3), 409-415.
Bowen, J. M., Dahl, G. E., Evans, N. P., Thrun, L. A., Wang, Y., Brown, M. B., et al. (1998). Importance of the gonadotropin-releasing hormone (GnRH) surge for induction of the preovulatory luteinizing hormone surge of the ewe: dose-response relationship and excess of GnRH. Endocrinology, 139(2), 588-595.
Bussenot, I., Parinaud, J., Clamagirand, C., Vieitez, G., & Pontonnier, G. (1990). Effect of clomiphene cirate on oestrogen secretion by human granulosa cells in culture. Human Reproduction, 5(5), 533-536.
Concannon, P. W., Temple, M., Montanez, A., & Newton, L. (2006). Effects of dose and duration of continuous GnRH-agonist treatment on induction of estrus in beagle dogs: competing and concurrent up-regulation and down-regulation of LH release. Theriogenology, 66(6-7), 1488-96. doi:S0093-691X(06)00095-1 [pii]
10.1016/j.theriogenology.2006.02.007.
Crawford, J. L., Heath, D. A., Haydon, L. J., Thomson, B. P., & Eckery, D. C. (2009). Gene expression and secretion of LH and FSH in relation to gene expression of GnRH receptors in the brushtail possum (Trichosurus vulpecula) demonstrates highly conserved mechanisms. Reproduction, 137(1), 129-40. doi:REP-08-0347 [pii]10.1530/REP-08-0347.
Fields, S. D., Perry, B. L., & Perry, G. A. (2009). Effects of GnRH treatment on initiation of pulses of LH, LH release, and subsequent concentrations of progesterone. Domest Anim Endocrinol, 37(4), 189-95. doi:S0739-7240(09)00038-1 [pii]10.1016/j.domaniend.2009.04.006.
Garrido-Gracia, J. C., Bellido, C., Aguilar, R., & Sanchez-Criado, J. E. (2006). Protein kinase C cross-talk with gonadotrope progesterone receptor is involved in GnRH-induced LH secretion. J Physiol Biochem, 62(1), 35-42. doi:10.1007/BF03165804.
Guillaume, D., Bruneau, B., & Briant, C. (2002). Comparison of the effects of two GnRH antagonists on LH and FSH secretion, follicular growth and ovulation in the mare. Reprod Nutr Dev, 42(3), 251-64. doi:10.1051/rnd:2002023.
Kenealy, B., Keen, K., & Terasawa, E. (2011). Rapid action of estradiol in primate GnRH neurons: the role of estrogen receptor alpha and estrogen receptor beta. Steroids, 76(9), 861-866.
KERIN, J. F., LIU, J. H., PHILLIPOU, G., & Yen, S. (1985). Evidence for a hypothalamic site of action of clomiphene citrate in women. The Journal of Clinical Endocrinology & Metabolism, 61(2), 265-268.
Kumar, A., & Pakrasi, P. L. (1995). Estrogenic and antiestrogenic properties of clomiphene citrate in laboratory mice. Journal of Biosciences, 20(5), 665-673.
Maeda, K., Ohkura, S., Uenoyama, Y., Wakabayashi, Y., Oka, Y., Tsukamura, H., et al. (2010). Neurobiological mechanisms underlying GnRH pulse generation by the hypothalamus. Brain Res. , 10, 103-115.
Marques, P., Skorupskaite, K., George, J. T., & Anderson, R. A. (2018). Physiology of GNRH and gonadotropin secretion. Endotext [Internet].
Nicol, L., McNeilly, J. R., Stridsberg, M., Crawford, J. L., & McNeilly, A. S. (2002). Influence of steroids and GnRH on biosynthesis and secretion of secretogranin II and chromogranin A in relation to LH release in LbetaT2 gonadotroph cells. J Endocrinol, 174(3), 473-83. doi:JOE04823 [pii]10.1677/joe.0.1740473.
Ohkura, S., Uenoyama, Y., Yamada, S., Homma, T., Takase, K., Inoue, N., et al. (2009). Physiological role of metastin/kisspeptin in regulating gonadotropin-releasing hormone (GnRH) secretion in female rats. Peptides, 30(1), 49-56.
Shoemaker, J. E., Gayen, K., Garcia-Reyero, NatÃ l., Perkins, E. J., Villeneuve, D. L., Liu, L., et al. (2010). Fathead minnow steroidogenesis: in silico analyses reveals tradeoffs between nominal target efficacy and robustness to cross-talk. BMC Systems Biology, 4(1), 89. doi:10.1186/1752-0509-4-89.
Sonntag, B., Kiesel, L., Nieschlag, E., & Behre, H. M. (2005). Differences in serum LH and FSH levels using depot or daily GnRH agonists in controlled ovarian stimulation: influence on ovarian response and outcome of ART. J Assist Reprod Genet, 22(7-8), 277-83. doi:10.1007/s10815-005-5998-8.
Tsutsumi, R., & Webster, N. J. (2009). GnRH pulsatility, the pituitary response and reproductive dysfunction. Endocrine journal, 56(6), 729-737.
Washington, T. M., Blum, J. J., Reed, M. C., & Conn, P. M. (2004). A mathematical model for LH release in response to continuous and pulsatile exposure of gonadotrophs to GnRH. Theor Biol Med Model, 1, 9. doi:10.1186/1742-4682-1-91742-4682-1-9 [pii].